Pathway figure: Hybrid Chemoenzymatic Synthesis of C7‐Sugars for Molecular Evidence of in vivo Shikimate Pathway Inhibition
Paper: PMC9401589
